Curated model of A. baumannii ATCC 19606 (BioModels MODEL2406250008): D-Glutamine and D-glutamate metabolism
Organism: Acinetobacter baumannii ATCC 19606 = CIP 70.34 = JCM 6841
7 reactions and 10 genes.

1. L-glutamine amidohydrolase, EC 3.5.1.2, 3.5.1.38
   L-Glutamine + H2O → L-Glutamate + Ammonia  (cytoplasm)
   Genes: PROKKA_00117 or PROKKA_00973

2. L-glutamate:NAD+ oxidoreductase (deaminating), EC 1.4.1.2, 1.4.1.3
   L-Glutamate + NAD+ + H2O → 2-Oxoglutarate + Ammonia + NADH + H+  (cytoplasm)
   Genes: PROKKA_01509 or PROKKA_00288

3. L-Glutamate:NADP+ oxidoreductase (deaminating), EC 1.4.1.3, 1.4.1.4, 1.4.1.13
   L-Glutamate + NADP+ + H2O → 2-Oxoglutarate + Ammonia + NADPH + H+  (cytoplasm)
   Genes: PROKKA_01509 or PROKKA_00288

4. Glutamate racemase, EC 5.1.1.3
   D-Glutamate ⇌ L-Glutamate  (cytoplasm)
   Genes: PROKKA_01294 or PROKKA_00750

5. D-Glutamine amidohydrolase, EC 3.5.1.2, 3.5.1.35, 3.5.1.38
   D-Glutamine + H2O → D-Glutamate + Ammonia  (cytoplasm)
   Genes: PROKKA_00224 or PROKKA_03211

6. UDP-N-acetylmuramoyl-L-alanine:D-glutamate ligase(ADP-forming), EC 6.3.2.9
   UDP-N-acetylmuramoyl-L-alanine + D-Glutamate + ATP → UDP-N-acetylmuramoyl-L-alanyl-D-glutamate + ADP + Orthophosphate  (cytoplasm)
   Genes: PROKKA_00879

7. UDP-N-acetylmuramate:L-alanine ligase (ADP-forming), EC 6.3.2.8
   UDP-N-acetylmuramate + L-Alanine + ATP → ADP + Orthophosphate + UDP-N-acetylmuramoyl-L-alanine  (cytoplasm)
   Genes: PROKKA_01235